MNXR156982: Exchange of 1-Docosapentenoylglycerophosphocholine (Delta 4, 7, 10, 13, 16), Sn1-Lpc (22:5)-W6

Reaction: 1-Docosapentenoylglycerophosphocholine (Delta 4, 7, 10, 13, 16), Sn1-Lpc (22:5)-W6 (MNXM744816) [side 1] = 1-Docosapentenoylglycerophosphocholine (Delta 4, 7, 10, 13, 16), Sn1-Lpc (22:5)-W6 (MNXM744816) [side 2]
Mass and charge balanced. Transport between compartments.
Compounds:
- 1-Docosapentenoylglycerophosphocholine (Delta 4, 7, 10, 13, 16), Sn1-Lpc (22:5)-W6 (MNXM744816; biggM:pcholn2254_hs), C30H53NO7P, charge 1, SMILES CCCCC/C=C/C/C=C/C/C=C/C/C=C/C/C=C/CCC(=O)OC[C@@H](O)COP(=O)(O)OCC[N+](C)(C)C

The same reaction in each source database:
- BiGG EX_pcholn2254_hs_e (Exchange of 1-Docosapentenoylglycerophosphocholine (Delta 4, 7, 10, 13, 16), Sn1-Lpc (22:5)-W6): 1-Docosapentenoylglycerophosphocholine (Delta 4, 7, 10, 13, 16), Sn1-Lpc (22:5)-W6 [model boundary] = 1-Docosapentenoylglycerophosphocholine (Delta 4, 7, 10, 13, 16), Sn1-Lpc (22:5)-W6 [extracellular]
- BiGG PCHOLN2254_HSt1e (Transport of 1-Docosapentenoylglycerophosphocholine (Delta 4, 7, 10, 13, 16), Sn1-Lpc (22:5)-W6, Vescicular): 1-Docosapentenoylglycerophosphocholine (Delta 4, 7, 10, 13, 16), Sn1-Lpc (22:5)-W6 [cytosol] = 1-Docosapentenoylglycerophosphocholine (Delta 4, 7, 10, 13, 16), Sn1-Lpc (22:5)-W6 [extracellular]
